Organism: Bos taurus
Type: enzyme
General function: Involved in electron carrier activity

Associated metabolites:
Heme

Protein: CYP20A1 protein (gene CYP20A1, UniProt Q32KS8, BMDBP01570)